Curated chemical-gene interactions, Comparative Toxicogenomics Database
Organism: Homo sapiens

The compound results in increased expression of mRNA:
- CYP1A2 (PMID 19135037)

Compound: SR 13668 (MeSH C523402)
